Organism: Methylobacillus flagellatus (strain ATCC 51484 / DSM 6875 / VKM B-1610 / KT)

Sub-pathway: chorismate from D-erythrose 4-phosphate and phosphoenolpyruvate
Step 4 of 7: Shikimate dehydrogenase (NADP(+)), gene aroE (Mfla_2445), UniProt Q1GYH7, EC 1.1.1.25
  shikimate + NADP(+) = 3-dehydroshikimate + NADPH + H(+) [RHEA:17737]
  Evidence for the pathway: by sequence model
Step 7 of 7: Chorismate synthase, gene aroC (Mfla_2137), UniProt Q1GZD3, EC 4.2.3.5
  5-O-(1-carboxyvinyl)-3-phosphoshikimate = chorismate + phosphate [RHEA:21020]
  Cofactors: FMNH2
  Function: Catalyzes the anti-1,4-elimination of the C-3 phosphate and the C-6 proR hydrogen from 5-enolpyruvylshikimate-3-phosphate (EPSP) to yield chorismate, which is the branch point compound that serves as the starting substrate for the three terminal pathways of aromatic amino acid biosynthesis. This reaction introduces a second double bond into the aromatic ring system.
  Evidence for the pathway: by sequence model

Pathway: chorismate biosynthesis (metabolic intermediate biosynthesis) in Methylobacillus flagellatus (strain ATCC 51484 / DSM 6875 / VKM B-1610 / KT).
